A model summarizing the three effects of ionizing radiation on MHC class I antigen presentation
Radiation modulates the peptide repertoire, enhances MHC class I expression, and induces successful antitumor immunotherapy. Eric A. Reits, et al. J Exp Med. 2006 May 15;203(5):1259-1271. PMC3212727, F6

A model summarizing the three effects of ionizing radiation on MHC class I antigen presentation. The early effects are caused by the degradation of proteins that may be triggered or damaged by irradiation. Later effects are caused by activation of the mTOR pathway, which results in increased protein translation of proteins, and an increased generation of peptides from (the RDPs of) these new proteins. The increased peptide pool will enhance MHC class I assembly because peptides are the limiting factor. In addition, unique proteins will be expressed/up-regulated in response to ionizing radiation, resulting in novel peptides presented by MHC class I molecules.
